RHEA:82155: L-lysyl-5'-AMP + holo-[peptidyl-carrier protein] = L-lysyl-[peptidyl-carrier protein] + AMP + H(+)

Left side:
- L-lysyl-5'-AMP [L-lysyl-5'-AMP(1+)]: CHEBI:176581; formula C16H27N7O8P, charge 1; SMILES Nc1ncnc2c1ncn2[C@@H]1O[C@H](COP(=O)([O-])OC(=O)[C@@H]([NH3+])CCCC[NH3+])[C@@H](O)[C@H]1O
- holo-[peptidyl-carrier protein]: GENERIC:11480; reactive part O-(pantetheine-4'-phosphoryl)-L-serine residue (CHEBI:64479)
Right side:
- L-lysyl-[peptidyl-carrier protein]: GENERIC:19819; reactive part O-[S-(L-lysyl)pantetheine-4'-phosphoryl]-L-serine residue (CHEBI:192518)
- AMP [adenosine 5'-monophosphate(2−)]: CHEBI:456215; formula C10H12N5O7P, charge -2; SMILES Nc1ncnc2c1ncn2[C@@H]1O[C@H](COP(=O)([O-])[O-])[C@@H](O)[C@H]1O
- H(+) [hydron]: CHEBI:15378; formula H, charge 1; SMILES [H+]
Reaction SMILES (left to right): NC1=NC=NC2=C1N=CN2[C@@H]1O[C@H](COP(=O)([O-])OC(=O)[C@@H]([NH3+])CCCC[NH3+])[C@@H](O)[C@H]1O.*N[C@@H](COP(=O)([O-])OCC(C)(C)[C@@H](O)C(=O)NCCC(=O)NCCS)C(*)=O>>*N[C@@H](COP(=O)([O-])OCC(C)(C)[C@@H](O)C(=O)NCCC(=O)NCCSC(=O)[C@@H]([NH3+])CCCC[NH3+])C(*)=O.NC1=NC=NC2=C1N=CN2[C@@H]1O[C@H](COP(=O)([O-])[O-])[C@@H](O)[C@H]1O.[H+]
Status: approved, chemically balanced.
Cross-references: MetaCyc RXN-22680; KEGG R13536
Comment: RHEA:82155 part of RHEA:82147

Enzymes curated in Swiss-Prot (3 proteins, 3 organisms):
- Streptomyces coeruleorubidus: scoA, Isonitrile lipopeptide synthase (P0DX16; physiological direction left-to-right; experimental; PMID:28634299)
- Mycobacterium marinum (strain ATCC BAA-535 / M): mmaA, Isonitrile lipopeptide synthase (B2HKL9; physiological direction left-to-right; curator inference; PMID:28634299)
- Mycobacterium tuberculosis (strain ATCC 25618 / H37Rv): nrp, Isonitrile lipopeptide synthase (Q10896; physiological direction left-to-right; by similarity)

Literature: PMID:28634299
